CHMP5 (chromatin modifying protein 5)
Signalling relations curated in SPIKE. Organism: Homo sapiens.

- Interacts with: CAMK2A (Y2H) [PMID 17145710, 17353931]; STAMBP (IP) [PMID 17711858]; USP8 [PMID 19302785]; APPBP2 (IP) [PMID 16189514]; USP54 [PMID 19302785]